L-lysine biosynthesis via DAP pathway in Prochlorococcus marinus (strain MIT 9215)

Class: Amino-acid biosynthesis

Sub-pathway: (S)-tetrahydrodipicolinate from L-aspartate
Step 3 of 4: 4-hydroxy-tetrahydrodipicolinate synthase, gene dapA (P9215_19261), UniProt A8G7F8, EC 4.3.3.7
  L-aspartate 4-semialdehyde + pyruvate = (2S,4S)-4-hydroxy-2,3,4,5-tetrahydrodipicolinate + H2O + H(+) [RHEA:34171]
  Location: Cytoplasm
  Evidence for the pathway: by sequence model
